Reaction: Phosphatidylglycerol (MNXM725992) + Aminoacyl-tRNA (MNXM735614) = tRNA (MNXM91319) + Aminoacyl-phosphatidylglycerol (MNXM93172)
Not balanced or not checked.
Compounds:
- Phosphatidylglycerol (MNXM725992; seedM:cpd11652), C8H12O10P*2, charge -1, SMILES [*]C(=O)OC[C@H](COP(=O)([O-])OC[C@@H](O)CO)OC([*])=O
- Aminoacyl-tRNA (MNXM735614; seedM:cpd12665)
- tRNA (MNXM91319; keggC:C00066), C15H25O16P2*3, charge 0, SMILES [*][C@@H]1O[C@H](COP(=O)(O)O[C@H]2[C@@H](O)[C@H]([*])O[C@@H]2COP(=O)(O)O[C@H]2[C@@H](O)[C@H]([*])O[C@@H]2CO)[C@@H](O)[C@H]1O
- Aminoacyl-phosphatidylglycerol (MNXM93172; keggC:C05976), C10H15NO11P*3, charge 0, SMILES [*]C(=O)OC[C@H](COP(=O)(O)OC[C@@H](O)COC(=O)[C@H]([*])N)OC([*])=O

The same reaction in each source database:
- ModelSEED: Phosphatidylglycerol + Aminoacyl-tRNA = tRNA + Aminoacyl-phosphatidylglycerol

Names: R04684

Source identifiers: ModelSEED rxn06763
MetaNetX MNXR148899
